# UDP-alpha-D-glucose:2,4-dihydroxy-7-methoxy-2H-1,4-benzoxazin-3(4H)-one 2-beta-D-glucosyltransferase
KEGG reaction R04579

Equation
UDP-glucose + DIMBOA <=> UDP + DIMBOA-glucoside

Compounds
* UDP (C00015, C9H14N2O12P2)
* UDP-glucose (C00029, C15H24N2O17P2)
* DIMBOA (C04720, C9H9NO5)
* DIMBOA-glucoside (C04831, C15H19NO10)

Substrate-product pairs
* UDP / UDP-glucose (RC00005)
* DIMBOA / DIMBOA-glucoside (RC00049)

Enzymes
* 2,4-dihydroxy-7-methoxy-2H-1,4-benzoxazin-3(4H)-one 2-D-glucosyltransferase (EC 2.4.1.202)

Orthologs
* UDP-glucosyltransferase BX8/BX9 (BX8_9, K13227)

Cross-references
* RHEA: 15544
